Pyridoxal 5'-phosphate salvage in Stutzerimonas stutzeri (strain A1501) (Pseudomonas stutzeri)

Class: Cofactor metabolism

Sub-pathway: pyridoxal 5'-phosphate from pyridoxamine 5'-phosphate
Step 1 of 1: Pyridoxine/pyridoxamine 5'-phosphate oxidase, gene pdxH (PST_1526), UniProt A4VJR0, EC 1.4.3.5
  pyridoxamine 5'-phosphate + O2 + H2O = pyridoxal 5'-phosphate + H2O2 + NH4(+) [RHEA:15817]
  pyridoxine 5'-phosphate + O2 = pyridoxal 5'-phosphate + H2O2 [RHEA:15149]
  Cofactors: FMN
  Function: Catalyzes the oxidation of either pyridoxine 5'-phosphate (PNP) or pyridoxamine 5'-phosphate (PMP) into pyridoxal 5'-phosphate (PLP).
  Evidence for the pathway: by sequence model

Sub-pathway: pyridoxal 5'-phosphate from pyridoxine 5'-phosphate
Step 1 of 1: Pyridoxine/pyridoxamine 5'-phosphate oxidase, gene pdxH (PST_1526), UniProt A4VJR0, EC 1.4.3.5
  pyridoxamine 5'-phosphate + O2 + H2O = pyridoxal 5'-phosphate + H2O2 + NH4(+) [RHEA:15817]
  pyridoxine 5'-phosphate + O2 = pyridoxal 5'-phosphate + H2O2 [RHEA:15149]
  Cofactors: FMN
  Function: Catalyzes the oxidation of either pyridoxine 5'-phosphate (PNP) or pyridoxamine 5'-phosphate (PMP) into pyridoxal 5'-phosphate (PLP).
  Evidence for the pathway: by sequence model
